Reaction: H2O + NADP+ + 4-Hydroperoxycyclophosphamide <-> Unknown + H+ + NADPH (SABIO-RK)
MetaNetX Reaction: MNXR131713

Escherichia coli: aldehyde dehydrogenase (NADP+) (EC 1.2.1.4), aldB (P37685). Source: Isolation and characterization of an aldehyde dehydrogenase encoded by the aldB gene of Escherichia coli (PMID 15659684).
  H2O + NADP+ + 4-Hydroperoxycyclophosphamide => Unknown + NADPH + H+; recombinant; pH 7.5, 25 °C; concentration(NADP+) 5e-05 to 0.0005 M, concentration(4-Hydroperoxycyclophosphamide) 0.0001 to 0.001 M, concentration(unknown compound) 0.01 to 0.015 mg/ml, Km(4-Hydroperoxycyclophosphamide) 0.0009 M, kcat/Km(4-Hydroperoxycyclophosphamide) 0.8333 M^-1 s^-1, Vmax 3.333e-06 katal g^-1